Organism: Homo sapiens
EC: 2.5.1.18
Copies in the complex: 2

## Function
Conjugation of reduced glutathione to a wide number of exogenous and endogenous hydrophobic electrophiles. Regulates negatively CDK5 activity via p25/p35 translocation to prevent neurodegeneration.

## Reactions catalysed
Aldophosphamide + Glutathione => 4-Glutathionyl cyclophosphamide + Water
NAPQI + Glutathione => Acetaminophen cystein + Water

Enzyme or complex: Glutathione S-transferase P (GSTP1, UniProt P09211)